# HomR - Streptococcaceae

Organism: Streptococcaceae
Source: RegPrecise 3
Regulator type: Transcription factor
Regulation mode: activator
Genomes: Streptococcus pneumoniae TIGR4 (2 genes); Streptococcus mutans UA159 (10 genes); Lactococcus lactis subsp. cremoris SK11 (1 genes); Lactococcus lactis subsp. lactis Il1403 (3 genes); Streptococcus thermophilus CNRZ1066 (4 genes); Streptococcus mitis B6 (2 genes); Streptococcus sanguinis SK36 (2 genes); Streptococcus suis 05ZYH33 (2 genes); Streptococcus gordonii str. Challis substr. CH1 (2 genes); Streptococcus gallolyticus UCN34 (10 genes)
Most common sites: GTTATAGTCTTTTCTAATAAC, CTTATAAGAATTACTAATAAC, GTTATAGATGAAAACTATAAC, GTGATAACTTTTTCTTATGGC, GTCATAAATAAAATTTATAGC, GCTATAAATTTTATTTATGAC

Regulated gene orthologs, most conserved first:
- metE (5-methyltetrahydropteroyltriglutamate--homocysteine methyltransferase (EC 2.1.1.14)): 9 of 10 genomes (SP_0585, SMU.873, L0100, str0785, smi_1600, SSA_0416, SSU05_1774, SGO_0310, GALLO_1316)
- metF (5,10-methylenetetrahydrofolate reductase (EC 1.5.1.20)): 7 of 10 genomes (SP_0586, L0099, str0786, smi_1599, SSA_0417, SSU05_1775, SGO_0311)
- metB (Cystathionine gamma-synthase (EC 2.5.1.48)): 3 of 10 genomes (SMU.1675, str0352, GALLO_1768)
- metC (L-cysteine desulfhydrase): 3 of 10 genomes (SMU.1674, str0353, GALLO_1767)
- metH (5,10-methylenetetrahydrofolate reductase (EC 1.5.1.20)): 2 of 10 genomes (SMU.874, GALLO_1315)
- tcyD (Predicted uroporphyrinogen-III decarboxylase): 2 of 10 genomes (SMU.932, GALLO_1275)
- tcyE (Predicted cysteine ABC transporter, substrate-binding protein): 2 of 10 genomes (SMU.933, GALLO_1274)
- tcyF (Predicted cysteine ABC transporter, permease protein 1): 2 of 10 genomes (SMU.934, GALLO_1273)
- tcyG (Predicted cysteine ABC transporter, permease protein 2): 2 of 10 genomes (SMU.935, GALLO_1272)
- tcyH (Predicted cysteine ABC transporter, ATP-binding protein): 2 of 10 genomes (SMU.936, GALLO_1271)
- GALLO_1277 (Homocysteine biosynthesis transcriptional regulator HomR, LysR family): 2 of 10 genomes (SMU.930c, GALLO_1277)
- metB2 (Cystathionine gamma-lyase (EC 4.4.1.1)): 2 of 10 genomes (LACR_0831, L0181)

Biological process: Methionine metabolism; Cysteine metabolism
Effector: O-acetyl-L-serine
Regulator family: LysR
